Curated chemical-gene interactions, Comparative Toxicogenomics Database
Organism: Ciona intestinalis

The compound results in increased activity of protein:
- VDR-A (PMID 22206814)

Compound: fenvalerate (MeSH C017690)
